Pathway figure: Primary metabolic pathway reflecting the metabolite changes in B
Paper: Characterization of the Primary Metabolome of Brachystegia boehmii and Colophospermum mopane under Different Fire Regimes in Miombo and Mopane African Woodlands. Jossias A. Duvane, et al. Front Plant Sci. 2017;8:2130. PMC5735074, F4
Candidate Homo sapiens genes, from OCR of the figure and alias matching: PAEP

Caption: Primary metabolic pathway reflecting the metabolite changes in B. boehmii under low fire frequency (L3) and high fire frequency (R4). The relative values are represented by log2 of the ratio between R4/L3 ± SE of ten accessions. Relative values were normalized to the internal standard (ribitol) and dry weight (DW) of the samples. Dots indicate that the differences are statistically significant by Student’s t-test (p < 0.05).
